Pathway figure: AtvR and the complex regulation of denitrification genes in P
Paper: The Atypical Response Regulator AtvR Is a New Player in Pseudomonas aeruginosa Response to Hypoxia and Virulence. Gilberto Hideo Kaihami, et al. Infect Immun. 2017 Aug;85(8):e00207-17. PMC5520423, F8
Text mining of the figure suggests these Homo sapiens genes: NOC2L, NBL1, CPSF4, NOS3, NOS2, NOS1

Caption: AtvR and the complex regulation of denitrification genes in P. aeruginosa. The structural genes for each electron transfer complex, nitrate (Nar), nitrite (Nir), nitric oxide (Nor), and nitrous oxide (Nos) reductases (gray boxes), are regulated by the Anr transcription activator, the TCS NarXL, the Dnr activator, and the newly discovered AtvR. Black arrows, electron transfer pathway; colored and solid arrows, positive transcriptional regulation; red dashed arrows, factors that affect the activity of the regulators are shown, in which the arrows point to the targets.
